Pathway figure: Molecular Events Occurring in Lipophagy and Its Regulation in Flaviviridae Infection
Paper: Molecular Events Occurring in Lipophagy and Its Regulation in Flaviviridae Infection. Keke Wu, et al. Front Microbiol. 2021;12:651952. PMC8175637, F2
Text mining of the figure suggests these Homo sapiens genes: TSC2, PRKAA1, PRKAA2, PRKAB1, PRKAB2, PRKAG1, PRKAG2, PRKAG3, MTOR, RPTOR, AUP1, DYNLL1, MAP1LC3A, ATP8A2

Caption: DENV-induced Lipophagy depletes LDs to provides energy for virus replication. DENV infection activates and requires AMPK signaling as well as AMPK-independent inhibition of mTORC1 activity to target unknown candidate to induce proviral lipophagy. DENV infection induces the deubiquitylation of AUP1 by an unknown mechanism. DENV NS4A/4B binds the deubiquitylated AUP1 and relocalizes it to the autophagy initiation. AUP1 relocalization may trigger lipophagy through the AMPK/mTOR pathway. Phagophores may be targeted to LDs through unknown selective autophagy receptors. DENV upregulate lipophagy dependent on the AUP1 lysophospholipid acyltransferase activity to release FFAs from LDs, for subsequent catabolic processing via β-oxidation (Lin et al., ).
